pethidine
Type: synthetic organic, approved drug

Targets:
δ receptor [OPRD1] (agonist; pIC50 5.0; human; PMID 11585443)
κ receptor [OPRK1] (agonist; pIC50 5.6; human; PMID 11585443)
μ receptor [OPRM1] (agonist; pIC50 6.5; human; PMID 11585443)